MNXR168880: cyclo(L-leucyl-L-leucyl) synthase

Reaction: cyclo(L-leucyl-L-leucyl) (MNXM104156) + 2 tRNA(Leu) (MNXM1091234) = 2 L-Leucyl-tRNA(Leu) (MNXM739505)
Not balanced or not checked.
EC numbers: 2.3.2.22 (cyclo(L-leucyl-L-leucyl) synthase)

The same reaction in each source database:
- Rhea 46452: 2 L-leucyl-tRNA(Leu) = cyclo(L-leucyl-L-leucyl) + 2 tRNA(Leu) + 2 H(+)
